Ortholog: SWI/SNF-related matrix-associated actin-dependent regulator of chromatin subfamily A-like protein 1
KEGG ortholog K14440
Symbol: SMARCAL1, HARP
EC: 5.6.2.-

Diseases
- Schimke immunoosseous dysplasia (H00580)

Functional classification
- KEGG Orthology (KO) > Brite Hierarchies > Protein families: genetic information processing > Chromosome and associated proteins
- Chromosome and associated proteins > Eukaryotic type > Chromatin remodeling factors > Other chromatin remodeling factors

Genes in model organisms
- Homo sapiens (human): SMARCAL1
- Mus musculus (house mouse): Smarcal1
- Drosophila melanogaster (fruit fly): Dmel_CG3753
- Caenorhabditis elegans (nematode): smrc-1
- Arabidopsis thaliana (thale cress): CHR18
- Rattus norvegicus (rat): Smarcal1
- Danio rerio (zebrafish): smarcal1
- Oryza sativa japonica (Japanese rice): 4344031

References
- Coleman MA et al. Cloning and characterization of HARP/SMARCAL1: a prokaryotic HepA-related SNF2 helicase protein from human and mouse. Genomics 65:274-82 (2000) doi:10.1006/geno.2000.6174
- Bansbach CE et al. The annealing helicase SMARCAL1 maintains genome integrity at stalled replication forks. Genes Dev 23:2405-14 (2009) doi:10.1101/gad.1839909
